Summary of the speculative roles of UNC5C in AD pathogenesis
The role of UNC5C in Alzheimer’s disease. Quan Li, et al. Ann Transl Med. 2018 May;6(10):178. PMC5994511, F2

Summary of the speculative roles of UNC5C in AD pathogenesis. (A) Aberrant UNC5C would activate the expression of DAPK1 then activated DAPK1 would sequential activate its downstream of PKD, ASK1, JNK, NADPH oxidase, caspases and ultimately led to a common caspases-dependent neuronal apoptosis. DAPK1-induced Vps34 pathways also may be a possible pathway to trigger neuronal autophagy. In addition, activated DAPK1 could phosphorylate APP at Thr668, which would lead to neuronal death by Aβ-independent GO protein pathway. On the other hand, the UNC5C also may be possible to be related to NRAGE-associated pathway. The aberrant NRAGE may activate its downstream of JNK, which would ultimately lead to caspases-dependent neuronal death. What’s more, the NRAGE may also degrade the caspase inhibitor XIAP, which would trigger the increase of caspases and result in promoting to neuronal apoptosis; (B) Aβ is generated via cleaving fragment of APP via β-secretase and γ-secretase. Firstly, APP is cleaved by β-secretase at the corresponding site and then releases APPsβ ectodomain. Secondly, the remaining carboxy-terminal fragment is cleaved by γ-secretase and then Aβ is released; (C) aberrant UNC5C over activate DAPK1, overexpression of DAPK1 will lead to tau protein hyper phosphorylation and ultimately promote to the form of NFT. AD, Alzheimer’s disease; DAPK1, death-associated protein kinase 1; PKD, protein kinase D; ASK1, apoptosis signal-regulating kinase 1; APP, amyloid-β protein precursor; Aβ, β-amyloid protein; NRAGE, neurotrophin receptor p75-interacting melanoma-associated antigen homolog; XIAP, X-chromosome-linked inhibitor of apoptosis protein; NFT, neurofibrillary tangle.

Candidate Homo sapiens genes, from OCR of the figure and alias matching: UNC5C, DAPK1, XIAP
